OR6N1 (olfactory receptor, family 6, subfamily N, member 1)
Signalling relations curated in SPIKE. Organism: Homo sapiens.

Member of: Olfactory receptors-F6 (family)